# Elovl4, ELOVL fatty acid elongase 4 (Rattus norvegicus)

Lipid-related gene in the LIPID MAPS Proteome Database (LMP013392). Gene ID 315851. UniProt D4ACH5.

Map Location: 8q31
EC Number: 2.3.1.199
KEGG pathways: Fatty acid biosynthesis, elongation, endoplasmic reticulum; Fatty acid elongation
Reactome pathways: Fatty Acyl-CoA Biosynthesis; Fatty acid, triacylglycerol, and ketone body metabolism; Metabolism; Metabolism of lipids and lipoproteins; Synthesis of very long-chain fatty acyl-CoAs; Triglyceride Biosynthesis
GO function: transferase activity (IEA)
GO process: fatty acid elongation, saturated fatty acid (IEA)
GO component: integral component of endoplasmic reticulum membrane (IEA)
Domains: ELO family